# APC-SCRIB complex

Organism: Homo sapiens
Source: CORUM
Cell line: Caco-2 cells
Purification: anti bait coimmunoprecipitation; pull down
Reference: PMID 16611247

The in vitro translated APC bound to the PDZ domains 1 and 4 of hScrib. Mutational analysis provided the evidence that APC interacts with hScrib through its C terminal class 1 PDZ domain-binding sequence Threonine-X-Valine, which is shared by the C terminal sequences of the high-risk HPV E6 proteins.

Subunits (2):
- SCRIB (scribble planar cell polarity protein): Protein scribble homolog
- APC (APC regulator of Wnt signaling pathway): Adenomatous polyposis coli protein

Functions: morphogenesis of an epithelium; cell-cell junction assembly; synapse assembly; axis specification; neuron differentiation; epithelial cell differentiation; anisotropic cell growth
